Fatty acid biosynthesis in Klebsiella variicola (strain 342) (Klebsiella pneumoniae)

Class: Lipid metabolism

Member: Acyl carrier protein, gene acpP (KPK_3464), UniProt B5XXH6
  Location: Cytoplasm
  Function: Carrier of the growing fatty acid chain in fatty acid biosynthesis.
  Evidence for the pathway: by sequence model
Member: 3-hydroxydecanoyl-[acyl-carrier-protein] dehydratase, gene fabA (KPK_3586), UniProt B5XY51, EC 4.2.1.59, 5.3.3.14
  a (3R)-hydroxyacyl-[ACP] = a (2E)-enoyl-[ACP] + H2O [RHEA:13097]
  (3R)-hydroxydecanoyl-[ACP] = (2E)-decenoyl-[ACP] + H2O [RHEA:41860]
  (2E)-decenoyl-[ACP] = (3Z)-decenoyl-[ACP] [RHEA:23568]
  Location: Cytoplasm
  Evidence for the pathway: by sequence model
